hexafluoron
Homo sapiens, Comparative Toxicogenomics Database, MeSH C058039

Hexafluoron results in increased expression of mRNA:
- CYP2A6, CYP2B6, CYP3A4 (PMID 22310298)

Hexafluoron results in increased activity of protein:
- CYP2B6 (PMID 22310298)
